MNXR106337: Mn(II):hydrogen-peroxide oxidoreductase

Reaction: 2 H(+) (MNXM1) + 2 Mn(2+) (MNXM2255) + H2O2 (MNXM732620) = 2 Mn(3+) (MNXM3654) + 2 H2O (WATER)
Mass and charge balanced.
Compounds:
- H(+) (MNXM1; mnx:PROTON), H, charge 1, SMILES [H+]
- Mn(2+) (MNXM2255; chebi:29035), Mn, charge 2, SMILES [Mn+2]
- H2O2 (MNXM732620; chebi:16240), H2O2, charge 0, SMILES [H]OO[H]
- Mn(3+) (MNXM3654; chebi:29041), Mn, charge 3, SMILES [Mn+3]
- H2O (WATER; mnx:WATER), H2O, charge 0, SMILES [H]O[H]
EC numbers: 1.11.1.13 (manganese peroxidase); 1.11.1.16 (versatile peroxidase); 2.4.1.25 (4-alpha-glucanotransferase); 2.4.1.8 (maltose phosphorylase); 3.2.1.20 (alpha-glucosidase); 4.2.1.131 (carotenoid 1,2-hydratase)

The same reaction in each source database:
- KEGG R00011 (Mn(II):hydrogen-peroxide oxidoreductase): 2 Manganese(2+) + Hydrogen peroxide + 2 H+ <=> 2 Manganese(3+) + 2 H2O
- MetaCyc MANGANESE-PEROXIDASE-RXN: 2 Mn2+ + 2 H+ + hydrogen peroxide => 2 Mn3+ + 2 H2O
- Rhea 22776: 2 Mn(2+) + H2O2 + 2 H(+) = 2 Mn(3+) + 2 H2O
- SABIO-RK 6477: 2 H2O + 2 Mn3+ = 2 H+ + 2 Mn2+ + H2O2
- ModelSEED rxn20171 (Mn(II):hydrogen-peroxide oxidoreductase; Amylomaltase (maltopentaose); Amylomaltase (maltotetraose); Amylomaltase (maltotriose); MANGANESE-PEROXIDASE-RXN.e; Maltodextrin glucosidase (maltotriose); Maltose:orthophosphate 1-beta-D-glucosyltransferase; Maltose:phosphate 1-beta-D-glucosyltransferase; Mn-dependent (NADH-oxidizing) peroxidase; lycopene hydro-lyase (1-hydroxy-1,2-dihydrolycopene-forming); maltose:phosphate 1-beta-D-glucosyltransferase; maltosephosphorylase; manganese peroxidase; peroxidase-M2): H2O2 + 2 Mn2+ + 2 H+ = 2 H2O + 2 Manganese(3+)
- ModelSEED rxn39256 (Mn(II):hydrogen-peroxide oxidoreductase): H2O2 + 2 Mn2+ + 2 H+ = 2 H2O + 2 Manganese(3+)
